hanpo-GEM: Cell cycle - yeast
Organism: Ogataea polymorpha
1 reaction and 2 genes.

1. acid phosphatase (secreted), EC 3.1.3.2
   FMN + H2O -> phosphate + riboflavin  (extracellular)
   Genes: Hanpo2_75774 or Hanpo2_76934
   Evidence: PMID 13405892
   KEGG R00548

Genes: Hanpo2_75774, Hanpo2_76934